CENPQ
Organism: Homo sapiens
Identifier: Q7L2Z9
Protein name: Centromere protein Q

Regulation collected from pathway and interaction resources:
1. PLK1 (Serine/threonine-protein kinase PLK1) inhibits CENPQ [PhosphoSite, SIGNOR, iPTMnet; PMID 25670858]
2. Phosphorylation at Thr123 by PLK1 [PhosphoSite, SIGNOR; PMID 25670858]
3. Phosphorylation at Thr135 by PLK1 [PhosphoSite, SIGNOR; PMID 25670858]
4. Phosphorylation at Ser138 by PLK1 [PhosphoSite, SIGNOR; PMID 25670858]
5. Phosphorylation at Ser139 by PLK1 [PhosphoSite, SIGNOR; PMID 25670858]
6. Phosphorylation at Ser248 by PLK1 [PhosphoSite, SIGNOR; PMID 25670858]
7. Phosphorylation at Ser249 by PLK1 [PhosphoSite, SIGNOR; PMID 25670858]
8. Phosphorylation at Ser253 by PLK1 [PhosphoSite, SIGNOR; PMID 25670858]
9. Phosphorylation at Ser255 by PLK1 [PhosphoSite, SIGNOR; PMID 25670858]
10. Phosphorylation at Thr256 by PLK1 [PhosphoSite, SIGNOR; PMID 25670858]
11. Binding partners, no direction known: ATF2 [HINT, HuRI, IntAct; PMID 33961781, 32296183]; CCDC6 [HINT, HuRI, IntAct; PMID 33961781, 32296183]; CENPU [HINT, IntAct; PMID 21454580, 21525413, 26496610, 33961781, 35420891, 35525244, 36085283]; HOMER1 [HINT, HuRI, IntAct; PMID 33961781, 32296183]

Intercellular roles and location: intracellular